Reaction: Palmitoyl-CoA + 1-Acyl-sn-glycero-3-phosphoethanolamine <-> Coenzyme A + 1-Acyl-2-palmitoyl-sn-glycero-3-phosphoethanolamine (SABIO-RK)

Saccharomyces cerevisiae: 1-acylglycerophosphocholine O-acyltransferase (EC 2.3.1.23), ALE1 (Q08548). Source: Identification and characterization of the major lysophosphatidylethanolamine acyltransferase in Saccharomyces cerevisiae (PMID 17652094).
  - Palmitoyl-CoA + 1-Acyl-sn-glycero-3-phosphoethanolamine => 1-Acyl-2-palmitoyl-sn-glycero-3-phosphoethanolamine + Coenzyme A; rate law Michaelis-Menten; pH 6, 30 °C; Km(Palmitoyl-CoA) 9e-07 M, concentration(Palmitoyl-CoA) 0 to 2e-05 M, Vmax 6.167e-08 mol s^-1 g^-1